SFTPA1: pathway-derived functional interactions
Reactome functional interaction network. Organism: Homo sapiens.

SFTPA1 is acted on by [activation] CD14.
SFTPA1 is acted on by [expression control] JUN, POU2F1.
SFTPA1 is functionally linked, without direction, to [same complex, shared input] CKAP4, CSF2RA, CSF2RB, DMBT1, SFTPB, SFTPC, SFTPD, TLR1, TLR2, TLR4.